Chalones
Mus musculus, Comparative Toxicogenomics Database, MeSH D050150

Effects on cell and tissue processes:
- Chalones results in decreased cell population proliferation, in Liver (PMID 6461370)
